Glycerol degradation via glycerol kinase pathway in Parabacteroides distasonis (strain ATCC 8503 / DSM 20701 / CIP 104284 / JCM 5825 / NCTC 11152)

Class: Polyol metabolism

Sub-pathway: sn-glycerol 3-phosphate from glycerol
Step 1 of 1: Glycerol kinase, gene glpK (BDI_1816), UniProt A6LCZ1, EC 2.7.1.30
  glycerol + ATP = sn-glycerol 3-phosphate + ADP + H(+) [RHEA:21644]
  Regulation: Inhibited by fructose 1,6-bisphosphate (FBP).
  Evidence for the pathway: by sequence model
